Curated chemical-gene interactions, Comparative Toxicogenomics Database
Organism: Xenopus laevis

The compound results in increased activity of protein:
- THRB (PMID 28728110)

Interactions in context:
- the compound binds to and results in increased activity of ESR1.L protein (PMID 33049310)
- the compound binds to and results in increased activity of ESR2.L protein (PMID 33049310)

Compound: perfluorooctanoic acid (MeSH C023036)
